Relations of Homo sapiens DLX6-AS1 in Comparative Toxicogenomics Database, through Pathway Commons

DLX6-AS1 is affected by aflatoxin B1 [PMID 27153756]; bisphenol A [PMID 31601247]; fulvestrant [PMID 31601247]; propofol [PMID 35238236]; sodium arsenite [PMID 29301061]; valproic acid [PMID 23179753, 25192806].